Reaction: 1D-myo-inositol 1,4,5-trisphosphate + Diacylglycerol (homo sapiens, C18:0, C20:4) cytosol = Phosphatidylinositol 4,5-bisphosphate (homo sapiens, C18:0, C20:4) cytosol + H2O
Not balanced or not checked.
Compounds:
- 1D-myo-inositol 1,4,5-trisphosphate (MNXM1103971; chebi:203600), C6H9O15P3, charge -6, SMILES O=P([O-])([O-])O[C@@H]1[C@H](O)[C@H](O)[C@@H](OP(=O)([O-])[O-])[C@H](OP(=O)([O-])[O-])[C@H]1O
- Diacylglycerol (homo sapiens, C18:0, C20:4) cytosol (MNXM146144; biggM:dag_hs_18_0_20_4)
- Phosphatidylinositol 4,5-bisphosphate (homo sapiens, C18:0, C20:4) cytosol (MNXM147598; biggM:pail45p_hs_18_0_20_4)
- H2O (WATER; mnx:WATER), H2O, charge 0, SMILES [H]O[H]

The same reaction in each source database:
- BiGG: H+ + 1D myo Inositol 1 4 5 trisphosphate C6H9O15P3 + Diacylglycerol (homo sapiens, C18:0, C20:4) cytosol = H2O H2O + Phosphatidylinositol 4,5-bisphosphate (homo sapiens, C18:0, C20:4) cytosol

Names: PI45PLC 18 0 20 4

Source identifiers: BiGG PI45PLC_18_0_20_4
MetaNetX MNXR102736
